Siroheme biosynthesis in Stutzerimonas stutzeri (strain A1501) (Pseudomonas stutzeri)

Class: Porphyrin-containing compound metabolism

Sub-pathway: precorrin-2 from uroporphyrinogen III
Step 1 of 1: Siroheme synthase, gene cysG (PST_2288), UniProt A4VLU6, EC 2.1.1.107, 1.3.1.76, 4.99.1.4
  uroporphyrinogen III + 2 S-adenosyl-L-methionine = precorrin-2 + 2 S-adenosyl-L-homocysteine + H(+) [RHEA:32459]
  precorrin-2 + NAD(+) = sirohydrochlorin + NADH + 2 H(+) [RHEA:15613]
  siroheme + 2 H(+) = sirohydrochlorin + Fe(2+) [RHEA:24360]
  Evidence for the pathway: by sequence model

Sub-pathway: sirohydrochlorin from precorrin-2
Step 1 of 1: Siroheme synthase, gene cysG (PST_2288), UniProt A4VLU6, EC 2.1.1.107, 1.3.1.76, 4.99.1.4
  uroporphyrinogen III + 2 S-adenosyl-L-methionine = precorrin-2 + 2 S-adenosyl-L-homocysteine + H(+) [RHEA:32459]
  precorrin-2 + NAD(+) = sirohydrochlorin + NADH + 2 H(+) [RHEA:15613]
  siroheme + 2 H(+) = sirohydrochlorin + Fe(2+) [RHEA:24360]
  Function: Multifunctional enzyme that catalyzes the SAM-dependent methylations of uroporphyrinogen III at position C-2 and C-7 to form precorrin-2 via precorrin-1. Then it catalyzes the NAD-dependent ring dehydrogenation of precorrin-2 to yield sirohydrochlorin. Finally, it catalyzes the ferrochelation of sirohydrochlorin to yield siroheme.
  Evidence for the pathway: by sequence model

Sub-pathway: siroheme from sirohydrochlorin
Step 1 of 1: Siroheme synthase, gene cysG (PST_2288), UniProt A4VLU6, EC 2.1.1.107, 1.3.1.76, 4.99.1.4
  uroporphyrinogen III + 2 S-adenosyl-L-methionine = precorrin-2 + 2 S-adenosyl-L-homocysteine + H(+) [RHEA:32459]
  precorrin-2 + NAD(+) = sirohydrochlorin + NADH + 2 H(+) [RHEA:15613]
  siroheme + 2 H(+) = sirohydrochlorin + Fe(2+) [RHEA:24360]
  Function: Multifunctional enzyme that catalyzes the SAM-dependent methylations of uroporphyrinogen III at position C-2 and C-7 to form precorrin-2 via precorrin-1. Then it catalyzes the NAD-dependent ring dehydrogenation of precorrin-2 to yield sirohydrochlorin. Finally, it catalyzes the ferrochelation of sirohydrochlorin to yield siroheme.
  Evidence for the pathway: by sequence model
